Reactions with no subsystem in Azotobacter vinelandii (part 2 of 9)
Subsystem of Tec-Campos2020 - Azotobacter vinelandii DJ metabolism (BioModels MODEL2204190001), a genome-scale metabolic model of Azotobacter vinelandii. It holds 1336 reactions and 902 genes.

- D-Tagatose 1,6-biphosphate <=> Dihydroxyacetone phosphate + Glyceraldehyde 3-phosphate in the cytosol. Tagatose-bisphosphate aldolase (EC 4.1.2.40), encoded by Avin_05600.
- Glycerol 3-phosphate + NADP+ <=> H+ + Dihydroxyacetone phosphate + NADPH in the cytosol. Glycerol-3-phosphate dehydrogenase (NADP) (EC 1.1.1.94), encoded by Avin_29030.
- Dihydroxyacetone phosphate + Iminoaspartate => Quinolinate + Phosphate + 2 H2O in the cytosol. Quinolinate synthase (EC 2.5.1.72), encoded by Avin_35390.
- 2 H+ + Quinolinate + 5-Phospho-alpha-D-ribose 1-diphosphate => Diphosphate + Nicotinate D-ribonucleotide + CO2 in the cytosol. Nicotinate-nucleotide diphosphorylase (carboxylating) (EC 2.4.2.19), encoded by Avin_12110.
- H+ + ATP + Nicotinate D-ribonucleotide <=> Diphosphate + Deamino-NAD+ in the cytosol. Nicotinate-nucleotide adenylyltransferase (EC 2.7.7.1, 2.7.7.18), encoded by Avin_08360.
- Ammonium + ATP + Deamino-NAD+ => H+ + NAD+ + Diphosphate + AMP in the cytosol. NAD synthase (nh3) (EC 6.3.1.5, 6.3.5.1), encoded by Avin_11920.
- 5,6-Dimethylbenzimidazole + Nicotinate D-ribonucleotide => H+ + N1-(5-Phospho-alpha-D-ribosyl)-5,6-dimethylbenzimidazole + Nicotinate in the cytosol. Nicotinate-nucleotide dimethylbenzimidazole phosphoribosyltransferase (EC 2.4.2.21), encoded by Avin_33050.
- N1-(5-Phospho-alpha-D-ribosyl)-5,6-dimethylbenzimidazole + H2O => Phosphate + N1-(alpha-D-ribosyl)-5,6-dimethylbenzimidazole in the cytosol. Alpha-ribazole 5-phosphate phosphatase (EC 3.1.3.73), encoded by Avin_32850.
- Adenosine-GDP-cobinamide + N1-(alpha-D-ribosyl)-5,6-dimethylbenzimidazole => H+ + Adenosylcobalamin + GMP in the cytosol. Adenosylcobalamin 5'-phosphate synthase (EC 2.7.8.26), encoded by Avin_32660.
- H+ + Cob(I)alamin + ATP <=> Adenosylcobalamin + Inorganic triphosphate in the cytosol. Cob(I)alamin adenosyltransferase (EC 2.5.1.17), encoded by Avin_33130 or Avin_13380.
- H+ + ATP + Cobinamide <=> Inorganic triphosphate + Adenosyl cobinamide in the cytosol. Cobinamide adenyltransferase (EC 2.5.1.17), encoded by Avin_33130 or Avin_13380.
- ATP + Adenosyl cobinamide => H+ + ADP + Adenosyl cobinamide phosphate in the cytosol. Adenosyl cobinamide kinase (EC 2.7.1.156), encoded by Avin_33060.
- H+ + GTP + Adenosyl cobinamide phosphate => Diphosphate + Adenosine-GDP-cobinamide in the cytosol. Adenosyl cobinamide phosphate guanyltransferase (EC 2.7.7.62), encoded by Avin_33060.
- Inorganic triphosphate + H2O => H+ + Phosphate + Diphosphate in the cytosol. Inorganic triphosphatase (EC 3.6.1.25), encoded by Avin_47430 or Avin_38710.
- Inorganic triphosphate + AMP <=> ADP + Diphosphate in the cytosol. Adenylate kinase (Inorganic triphosphate) (EC 2.7.4.3), encoded by Avin_39280.
- GMP + H2O => Phosphate + Guanosine in the cytosol. 5'-nucleotidase (GMP) (EC 3.1.3.5), encoded by Avin_38710.
- ATP + GMP <=> ADP + GDP in the cytosol. Guanylate kinase (GMP:ATP) (EC 2.7.4.8), encoded by Avin_02830.
- Guanine + 5-Phospho-alpha-D-ribose 1-diphosphate <=> Diphosphate + GMP in the cytosol. Guanine phosphoribosyltransferase (EC 2.4.2.22, 2.4.2.7, 2.4.2.8), encoded by Avin_41350.
- DATP + GMP <=> DADP + GDP in the cytosol. Guanylate kinase  GMPdATP (EC 2.7.4.8), encoded by Avin_02830.
- ATP + DAMP <=> DADP + ADP in the cytosol. Deoxyadenylate kinase (EC 2.7.4.11, 2.7.4.13, 2.7.4.3), encoded by Avin_39280.
- ATP + H2O + 5-Phospho-alpha-D-ribose 1-diphosphate + Nicotinate => ADP + Phosphate + Diphosphate + Nicotinate D-ribonucleotide in the cytosol. Nicotinic acid mononucleotide pyrophosphorylase (EC 6.3.4.21), encoded by Avin_46230.
- Dihydroxyacetone phosphate <=> Glyceraldehyde 3-phosphate in the cytosol. Triose-phosphate isomerase (EC 5.3.1.1), encoded by Avin_45770 or Avin_49910 or Avin_49960.
- NAD+ + Glyceraldehyde 3-phosphate + Phosphate <=> 3-Phospho-D-glyceroyl phosphate + H+ + NADH in the cytosol. Glyceraldehyde-3-phosphate dehydrogenase (EC 1.2.1.12, 1.2.1.59), encoded by Avin_25890.
- 3-Phospho-D-glycerate + ATP <=> 3-Phospho-D-glyceroyl phosphate + ADP in the cytosol. Phosphoglycerate kinase (EC 2.7.2.3), encoded by Avin_05590.
- D-Xylulose 5-phosphate + D-Erythrose 4-phosphate <=> Glyceraldehyde 3-phosphate + D-Fructose 6-phosphate in the cytosol. Transketolase (EC 2.2.1.1), encoded by Avin_05570 or Avin_22150 or Avin_27330.
- D-Glucose 6-phosphate <=> D-Fructose 6-phosphate in the cytosol. Glucose-6-phosphate isomerase (EC 5.3.1.9), encoded by Avin_16630 or Avin_17650 or Avin_42740.
- L-Glutamine + D-Fructose 6-phosphate => L-Glutamate + D-Glucosamine 6-phosphate in the cytosol. Glutamine-fructose-6-phosphate transaminase (EC 2.6.1.16), encoded by Avin_51740.
- D-Glucosamine 1-phosphate <=> D-Glucosamine 6-phosphate in the cytosol. Phosphoglucosamine mutase (EC 5.4.2.10), encoded by Avin_42860.
- H2O + D-Glucosamine 6-phosphate => Ammonium + D-Fructose 6-phosphate in the cytosol. Glucosamine-6-phosphate deaminase (EC 3.5.99.6), no gene assigned.
- Allulose 6-phosphate <=> D-Fructose 6-phosphate in the cytosol. Allulose 6-phosphate epimerase (EC 5.1.3, 5.1.3.-), encoded by Avin_46590 or Avin_44630.
- ATP + D-Fructose 6-phosphate => H+ + ADP + D-Fructose 1,6-bisphosphate in the cytosol. Phosphofructokinase (EC 2.7.1.11), encoded by Avin_12200 or Avin_23410.
- D-Fructose 1,6-bisphosphate + H2O => Phosphate + D-Fructose 6-phosphate in the cytosol. Fructose-bisphosphatase (EC 3.1.3.11), encoded by Avin_45640.
- D-Mannose 6-phosphate <=> D-Fructose 6-phosphate in the cytosol. Mannose-6-phosphate isomerase (EC 5.3.1.8), encoded by Avin_10860.
- D-Fructose 6-phosphate <=> Glyceraldehyde 3-phosphate + Dihydroxyacetone in the cytosol. Fructose 6-phosphate aldolase (EC 4.1.2), encoded by Avin_27340 or Avin_22140 or Avin_05600.
- Phosphoenolpyruvate + Dihydroxyacetone => Dihydroxyacetone phosphate + Pyruvate in the cytosol. Dihydroxyacetone phosphotransferase (EC 2.7.1.121), encoded by Avin_22060 and Avin_22050.
- H+ + Dihydroxyacetone phosphate + NADH => Glycerol 3-phosphate + NAD+ in the cytosol. Glycerol 3 phosphate dehydrogenase  NAD (EC 1.1.1.8, 1.1.1.94), encoded by Avin_29030.
- Glycerol 3-phosphate + Ubiquinone-8 => Dihydroxyacetone phosphate + Ubiquinol-8 in the cytosol. Glycerol-3-phosphate dehydrogenase (ubiquinone-8), encoded by Avin_45730.
- Sedoheptulose 1,7-bisphosphate <=> Dihydroxyacetone phosphate + D-Erythrose 4-phosphate in the cytosol. Sedoheptulose 1,7-bisphosphate D-glyceraldehyde-3-phosphate-lyase (EC 4.1.2, 4.1.2.13), encoded by Avin_05530.
- L-Rhamnulose 1-phosphate <=> Dihydroxyacetone phosphate + L-Lactaldehyde in the cytosol. Rhamnulose-1-phosphate aldolase (EC 4.1.2.19), no gene assigned.
- D-Fructose 1,6-bisphosphate <=> Dihydroxyacetone phosphate + Glyceraldehyde 3-phosphate in the cytosol. Fructose-bisphosphate aldolase (EC 4.1.2.13), encoded by Avin_05600.
- H+ + L-Lactaldehyde + NADH <=> NAD+ + (S)-Propane-1,2-diol in the cytosol. Lacaldehyde reductase (S-propane-1,2-diol forming) (EC 1.1.1.77), encoded by Avin_07980.
- NAD+ + L-Lactaldehyde + H2O => 2 H+ + L-Lactate + NADH in the cytosol. Lactaldehyde dehydrogenase (EC 1.2.1.22), encoded by Avin_09240.
- Menaquinone 8 + L-Lactate => Menaquinol 8 + Pyruvate in the cytosol. L-Lactate dehydrogenase (menaquinone) (EC 1.1.2.3), encoded by Avin_12350 or Avin_43080 or Avin_43090 or Avin_43100.
- Fumarate + Menaquinol 8 => Succinate + Menaquinone 8 in the cytosol. Fumarate reductase, encoded by Avin_20220 and Avin_20240 and Avin_20340 and Avin_30250.
- (S)-Dihydroorotate + Menaquinone 8 => Orotate + Menaquinol 8 in the cytosol. Dihydroorotic acid (menaquinone-8), encoded by Avin_18900.
- Menaquinol 8 + Selenate => Selenite + H2O + Menaquinone 8 in the cytosol. Selenate reductase, no gene assigned.
- Glycolate + Menaquinone 8 => Glyoxylate + Menaquinol 8 in the cytosol. Glycolate oxidase, encoded by Avin_43330 and Avin_43320 and Avin_43310.
- H+ + 2 Glyoxylate => 2-Hydroxy-3-oxopropanoate + CO2 in the cytosol. Glyoxalate carboligase (EC 4.1.1.47), encoded by Avin_43400.
- H+ + 2-Hydroxy-3-oxopropanoate + NADH <=> NAD+ + (R)-Glycerate in the cytosol. Tartronate semialdehyde reductase (EC 1.1.1, 1.1.1.60), encoded by Avin_43420 or Avin_43420.
- ATP + (R)-Glycerate => D-Glycerate 2-phosphate + H+ + ADP in the cytosol. Glycerate kinase (EC 2.7.1.165, 2.7.1.31), encoded by Avin_43390.
- D-Glycerate 2-phosphate <=> Phosphoenolpyruvate + H2O in the cytosol. Enolase (EC 4.2.1.11), encoded by Avin_22210 or Avin_27220 or Avin_38790 or Avin_43350 or Avin_45760 or Avin_49970.
- Phosphoenolpyruvate + UDP-N-acetyl-D-glucosamine => Phosphate + UDP-N-acetyl-3-O-(1-carboxyvinyl)-D-glucosamine in the cytosol. UDP-N-acetylglucosamine 1-carboxyvinyltransferase (EC 2.5.1.7), encoded by Avin_12910.
- H+ + UDP-N-acetyl-3-O-(1-carboxyvinyl)-D-glucosamine + NADPH => UDP-N-acetylmuramate + NADP+ in the cytosol. UDP-N-acetylenolpyruvoylglucosamine reductase (EC 1.3.1.98), encoded by Avin_14800.
- UDP-N-acetylmuramate + ATP + L-Alanine => H+ + ADP + Phosphate + UDP-N-acetylmuramoyl-L-alanine in the cytosol. UDP-N-acetylmuramoyl-L-alanine synthetase (EC 6.3.2.8), encoded by Avin_13260.
- ATP + D-Glutamate + UDP-N-acetylmuramoyl-L-alanine => H+ + ADP + Phosphate + UDP-N-acetylmuramoyl-L-alanyl-D-glutamate in the cytosol. UDP-N-acetylmuramoyl-L-alanyl-D-glutamate synthetase (EC 6.3.2.9), encoded by Avin_13230.
- ATP + Meso-2,6-Diaminoheptanedioate + UDP-N-acetylmuramoyl-L-alanyl-D-glutamate => H+ + ADP + Phosphate + UDP-N-acetylmuramoyl-L-alanyl-D-gamma-glutamyl-meso-2,6-diaminopimelate in the cytosol. UDP-N-acetylmuramoyl-L-alanyl-D-glutamyl-meso-2,6-diaminopimelate synthetase (EC 6.3.2.13), encoded by Avin_13200.
- ATP + UDP-N-acetylmuramoyl-L-alanyl-D-gamma-glutamyl-meso-2,6-diaminopimelate + D-Alanyl-D-alanine => H+ + ADP + Phosphate + UDP-N-acetylmuramoyl-L-alanyl-D-glutamyl-meso-2,6-diaminopimeloyl-D-alanyl-D-alanine in the cytosol. UDP-N-acetylmuramoyl-L-alanyl-D-glutamyl-meso-2,6-diaminopimeloyl-D-alanyl-D-alanine synthetase (EC 6.3.2.10), encoded by Avin_13210.
- UDP-N-acetylmuramate + ATP + L-alanine-D-glutamate-meso-2,6-diaminoheptanedioate => H+ + ADP + Phosphate + UDP-N-acetylmuramoyl-L-alanyl-D-gamma-glutamyl-meso-2,6-diaminopimelate in the cytosol. UDP-N-acetylmuramate:L-alanyl-gamma-D-glutamyl-meso-diaminopimelate ligase, encoded by Avin_08030.
- UDP-N-acetylmuramate + ATP + L-alanine-D-glutamate-meso-2,6-diaminoheptanedioate-D-alanine => H+ + ADP + Phosphate + UDP-N-acetylmuramoyl-L-alanyl-D-gamma-glutamyl-meso-2,6-diaminopimelate-D-alanine in the cytosol. UDP-N-acetylmuramate:L-alanyl-gamma-D-glutamyl-meso-diaminopimelate-D-alanine ligase, encoded by Avin_08030.
- Phosphoenolpyruvate + H2O + CO2 => H+ + Phosphate + Oxaloacetate in the cytosol. Phosphoenolpyruvate carboxylase (EC 4.1.1.31), encoded by Avin_39300.
- ATP + Oxaloacetate => Phosphoenolpyruvate + ADP + CO2 in the cytosol. Phosphoenolpyruvate carboxykinase (EC 4.1.1.49), encoded by Avin_39300.
- Phosphoenolpyruvate + H2O + D-Arabinose 5-phosphate => Phosphate + 3-Deoxy-D-manno-octulosonate 8-phosphate in the cytosol. 3-deoxy -D-manno-octulosonic -acid 8-phosphate synthase (EC 2.5.1.55), encoded by Avin_24680 or Avin_38800.
- H2O + 3-Deoxy-D-manno-octulosonate 8-phosphate => Phosphate + 3-Deoxy-D-manno-2-octulosonate in the cytosol. 3-deoxy-manno-octulosonate-8-phosphatase (EC 3.1.3.45), encoded by Avin_12830.
- CTP + 3-Deoxy-D-manno-2-octulosonate => Diphosphate + CMP-3-deoxy-D-manno-octulosonate in the cytosol. 3-deoxy-manno-octulosonate cytidylyltransferase (EC 2.7.7.38), encoded by Avin_14780.
- CMP-3-deoxy-D-manno-octulosonate + 2,3,2'3'-Tetrakis(beta-hydroxymyristoyl)-D-glucosaminyl-1,6-beta-D-glucosamine 1,4'-bisphosphate => H+ + CMP + KDO-lipid IV(A) in the cytosol. 3-deoxy-D-manno-octulosonic acid transferase (EC 2.4.99.12), encoded by Avin_44610.
- CMP-3-deoxy-D-manno-octulosonate + KDO-lipid IV(A) => H+ + CMP + KDO(2)-lipid IV(A) in the cytosol. 3-deoxy-D-manno-octulosonic acid transferase (EC 2.4.99.13), encoded by Avin_44610.
- Dodecanoyl-ACP (n-C12:0ACP) + KDO(2)-lipid IV(A) => KDO(2)-lipid IV(A) with laurate + Acyl carrier protein in the cytosol. Endotoxin Synthesis (lauroyl transferase) (EC 2.3.1.241), encoded by Avin_35100.
- Octadecenoate (n-C18:1) + ATP + Acyl carrier protein => Diphosphate + Cis-octadec-11-enoyl-[acyl-carrier protein] (n-C18:1) + AMP in the cytosol. Acyl-[acyl-carrier-protein] synthetase  (n-C18:1), encoded by Avin_14930 and Avin_01340.
- H+ + Phosphate + Cis-octadec-11-enoyl-[acyl-carrier protein] (n-C18:1) => Octadecanoyl-phosphate (n-C18:1) + Acyl carrier protein in the cytosol. Acyl-(acyl carrier protein):phosphate acyltransferase (C18:1), encoded by Avin_14930 and Avin_14900.
- Octadecanoate (n-C18:0) + ATP + Acyl carrier protein => Diphosphate + Octadecanoyl-ACP (n-C18:0ACP) + AMP in the cytosol. Acyl-[acyl-carrier-protein] synthetase  (n-C18:0) (EC 6.2.1.20), encoded by Avin_14930 and Avin_01340.
- Glycerol 3-phosphate + Octadecanoyl-ACP (n-C18:0ACP) => 1-octadecanoyl-sn-glycerol 3-phosphate + Acyl carrier protein in the cytosol. Glycerol-3-phosphate acyltransferase (C18:0) (EC 2.3.1.15), encoded by Avin_14930 or Avin_41290 or Avin_46960.
- ATP + Dodecanoate (n-C12:0) + Acyl carrier protein => Diphosphate + Dodecanoyl-ACP (n-C12:0ACP) + AMP in the cytosol. Acyl-[acyl-carrier-protein] synthetase  (n-C12:0) (EC 6.2.1.), encoded by Avin_14930 and Avin_01340.
- H+ + Dodecanoyl-ACP (n-C12:0ACP) + Malonyl-[acyl-carrier protein] => 3-Oxotetradecanoyl-[acyl-carrier protein] + CO2 + Acyl carrier protein in the cytosol. 3-oxoacyl-[acyl-carrier-protein] synthase (n-C14:0) (EC 2.3.1.86), encoded by Avin_29060 or Avin_14940.
- H+ + NADPH + 3-Oxotetradecanoyl-[acyl-carrier protein] <=> NADP+ + (R)-3-Hydroxytetradecanoyl-[acyl-carrier protein] in the cytosol. 3-oxoacyl-[acyl-carrier-protein] reductase (n-C14:0) (EC 1.1.1.100, 2.3.1.-, 2.3.1.85), encoded by Avin_14920 or Avin_23650.
- UDP-3-O-(3-hydroxytetradecanoyl)-D-glucosamine + (R)-3-Hydroxytetradecanoyl-[acyl-carrier protein] => H+ + UDP-2,3-bis(3-hydroxytetradecanoyl)glucosamine + Acyl carrier protein in the cytosol. UDP-3-O-(3-hydroxymyristoyl)glucosamine acyltransferase (EC 2.3.1.191), encoded by Avin_38890.
- Decanoate (n-C10:0) + ATP + Acyl carrier protein => Diphosphate + Decanoyl-ACP (n-C10:0ACP) + AMP in the cytosol. Acyl-[acyl-carrier-protein] synthetase  (n-C10:0) (EC 6.2.1.20), encoded by Avin_14930 and Avin_01340.
- H+ + Decanoyl-ACP (n-C10:0ACP) + Malonyl-[acyl-carrier protein] => 3-Oxododecanoyl-[acyl-carrier protein] + CO2 + Acyl carrier protein in the cytosol. 3-oxoacyl-[acyl-carrier-protein] synthase (n-C12:0) (EC 2.3.1.86), encoded by Avin_14940 or Avin_29060.
- H+ + 3-Oxododecanoyl-[acyl-carrier protein] + NADPH <=> NADP+ + (R)-3-Hydroxydodecanoyl-[acyl-carrier protein] in the cytosol. 3-oxoacyl-[acyl-carrier-protein] reductase (n-C12:0) (EC 1.1.1.100, 2.3.1.-, 2.3.1.85), encoded by Avin_14920 or Avin_23650.
- (R)-3-Hydroxydodecanoyl-[acyl-carrier protein] => H2O + Trans-Dodec-2-enoyl-[acyl-carrier protein] in the cytosol. 3-hydroxyacyl-[acyl-carrier-protein] dehydratase (n-C12:0) (EC 2.3.1.-, 2.3.1.85, 2.3.1.86), encoded by Avin_38880 or Avin_29050.
- H+ + Trans-Dodec-2-enoyl-[acyl-carrier protein] + NADPH => NADP+ + Dodecanoyl-ACP (n-C12:0ACP) in the cytosol. Enoyl-[acyl-carrier-protein] reductase (NADPH) (n-C12:0) (EC 2.3.1.86), encoded by Avin_29690 or Avin_44040.
- Glycerol 3-phosphate + Dodecanoyl-ACP (n-C12:0ACP) => 1-dodecanoyl-sn-glycerol 3-phosphate + Acyl carrier protein in the cytosol. Glycerol-3-phosphate acyltransferase (C12:0) (EC 2.3.1.15), encoded by Avin_14930 or Avin_41290 or Avin_46960.
- Octanoate (n-C8:0) + ATP + Acyl carrier protein => Octanoyl-ACP (n-C8:0ACP) + Diphosphate + AMP in the cytosol. Acyl-[acyl-carrier-protein] synthetase  (n-C8:0) (EC 6.2.1.), encoded by Avin_14930 and Avin_01340.
- H+ + Octanoyl-ACP (n-C8:0ACP) + Malonyl-[acyl-carrier protein] => 3-Oxodecanoyl-[acyl-carrier protein] + CO2 + Acyl carrier protein in the cytosol. 3-oxoacyl-[acyl-carrier-protein] synthase (n-C10:0) (EC 2.3.1.86), encoded by Avin_29060 or Avin_14940.
- H+ + 3-Oxodecanoyl-[acyl-carrier protein] + NADPH <=> NADP+ + (R)-3-Hydroxydecanoyl-[acyl-carrier protein] in the cytosol. 3-oxoacyl-[acyl-carrier-protein] reductase (n-C10:0) (EC 1.1.1.100, 2.3.1.-, 2.3.1.85), encoded by Avin_14920 or Avin_23650.
- (R)-3-Hydroxydecanoyl-[acyl-carrier protein] => Trans-Dec-2-enoyl-[acyl-carrier protein] + H2O in the cytosol. 3-hydroxyacyl-[acyl-carrier-protein] dehydratase (n-C10:0) (EC 2.3.1.-, 2.3.1.85, 2.3.1.86), encoded by Avin_29050 or Avin_38880.
- Trans-Dec-2-enoyl-[acyl-carrier protein] <=> Cis-dec-3-enoyl-[acyl-carrier protein] (n-C10:1) in the cytosol. Trans-2-decenoyl-ACP isomerase, encoded by Avin_29050.
- H+ + Cis-dec-3-enoyl-[acyl-carrier protein] (n-C10:1) + Malonyl-[acyl-carrier protein] => 3-oxo-cis-dodec-5-enoyl-[acyl-carrier protein] + CO2 + Acyl carrier protein in the cytosol. 3-oxoacyl-[acyl-carrier-protein] synthase (n-C12:1) (EC 2.3.1.41), encoded by Avin_29060.
- 3-oxo-cis-dodec-5-enoyl-[acyl-carrier protein] + H+ + NADPH => NADP+ + (R)-3-hydroxy-cis-dodec-5-enoyl-[acyl-carrier protein] in the cytosol. 3-oxoacyl-[acyl-carrier-protein] reductase (n-C12:1) (EC 1.1.1.100), encoded by Avin_14920 or Avin_23650.
- (R)-3-hydroxy-cis-dodec-5-enoyl-[acyl-carrier protein] => Trans-3-cis-5-dodecenoyl-[acyl-carrier protein] + H2O in the cytosol. 3-hydroxyacyl-[acyl-carrier-protein] dehydratase (n-C12:1) (EC 4.2.1.61), encoded by Avin_29050 or Avin_38880.
- H+ + Trans-3-cis-5-dodecenoyl-[acyl-carrier protein] + NADPH => NADP+ + Cis-dodec-5-enoyl-[acyl-carrier protein] (n-C12:1) in the cytosol. Enoyl-[acyl-carrier-protein] reductase (NADPH) (n-C12:1) (EC 1.3.1.10), encoded by Avin_29690 or Avin_44040.
- H+ + Cis-dodec-5-enoyl-[acyl-carrier protein] (n-C12:1) + Malonyl-[acyl-carrier protein] => 3-oxo-cis-myristol-7-eoyl-[acyl-carrier protein] + CO2 + Acyl carrier protein in the cytosol. 3-oxoacyl-[acyl-carrier-protein] synthase (n-C14:1) (EC 2.3.1.41), encoded by Avin_29060.
- H+ + NADPH + 3-oxo-cis-myristol-7-eoyl-[acyl-carrier protein] => NADP+ + (R)-3-hydroxy-cis-myristol-7-eoyl-[acyl-carrier protein] in the cytosol. 3-oxoacyl-[acyl-carrier-protein] reductase (n-C14:1) (EC 1.1.1.100), encoded by Avin_14920 or Avin_23650.
- (R)-3-hydroxy-cis-myristol-7-eoyl-[acyl-carrier protein] => Trans-3-cis-7-myristoleoyl-[acyl-carrier protein] + H2O in the cytosol. 3-hydroxyacyl-[acyl-carrier-protein] dehydratase (n-C14:1) (EC 4.2.1.61), encoded by Avin_29050 or Avin_38880.
- H+ + Trans-3-cis-7-myristoleoyl-[acyl-carrier protein] + NADPH => Cis-tetradec-7-enoyl-[acyl-carrier protein] (n-C14:1) + NADP+ in the cytosol. Enoyl-[acyl-carrier-protein] reductase (NADPH) (n-C14:1) (EC 1.3.1.10), encoded by Avin_29690 or Avin_44040.
- Glycerol 3-phosphate + Cis-tetradec-7-enoyl-[acyl-carrier protein] (n-C14:1) => 1-tetradec-7-enoyl-sn-glycerol 3-phosphate + Acyl carrier protein in the cytosol. Glycerol-3-phosphate acyltransferase (C14:1) (EC 2.3.1.15), encoded by Avin_29690 or Avin_44040.
- (R)-3-Hydroxytetradecanoyl-[acyl-carrier protein] + UDP-2-N-acetylglucose-2,3-diamine <=> H+ + Acyl carrier protein + UDP-3-N-(3-hydroxytetradecanoyl)-2-N-acetylglucosediamine in the cytosol. UDP-2-N-acetylglucose-2,3-diamine acyltransferase, encoded by Avin_38870.
- H+ + Cis-tetradec-7-enoyl-[acyl-carrier protein] (n-C14:1) + Phosphate => Tetradecanoyl-phosphate (n-C14:1) + Acyl carrier protein in the cytosol. Acyl-(acyl carrier protein):phosphate acyltransferase (C14:1), encoded by Avin_14930 and Avin_14900.
- Cis-tetradec-7-enoyl-[acyl-carrier protein] (n-C14:1) + H2O => H+ + Tetradecenoate (n-C14:1) + Acyl carrier protein in the cytosol. Fatty-acyl-ACP hydrolase (EC 3.1.2.14), encoded by Avin_37780.
- ATP + 2-Acyl-sn-glycero-3-phosphoglycerol (n-C14:1) + Tetradecenoate (n-C14:1) => Diphosphate + Phosphatidylglycerol (ditetradec-7-enoyl, n-C14:1) + AMP in the cytosol. 2-acyl-glycerophospho-glycerol acyltransferase (n-C14:1), encoded by Avin_01340.
- ATP + Tetradecenoate (n-C14:1) + 2-Acyl-sn-glycero-3-phosphoethanolamine (n-C14:1) => Phosphatidylethanolamine (ditetradec-7-enoyl, n-C14:1) + Diphosphate + AMP in the cytosol. 2-acyl-glycerophospho-ethanolamine acyltransferase (n-C14:1), encoded by Avin_01340.
- H+ + Trans-3-cis-7-myristoleoyl-[acyl-carrier protein] + NADH => NAD+ + Cis-tetradec-7-enoyl-[acyl-carrier protein] (n-C14:1) in the cytosol. Enoyl-[acyl-carrier-protein] reductase (NADH) (n-C14:1) (EC 1.3.1.9), encoded by Avin_29690 or Avin_44040.
- H+ + Trans-3-cis-5-dodecenoyl-[acyl-carrier protein] + NADH => NAD+ + Cis-dodec-5-enoyl-[acyl-carrier protein] (n-C12:1) in the cytosol. Enoyl-[acyl-carrier-protein] reductase (NADH) (n-C12:1) (EC 1.3.1.9), encoded by Avin_29690 or Avin_44040.
- H+ + Trans-Dec-2-enoyl-[acyl-carrier protein] + NADPH => NADP+ + Decanoyl-ACP (n-C10:0ACP) in the cytosol. Enoyl-[acyl-carrier-protein] reductase (NADPH) (n-C10:0) (EC 2.3.1.86), encoded by Avin_29690 or Avin_44040.
- H2O + Decanoyl-ACP (n-C10:0ACP) => Decanoate (n-C10:0) + H+ + Acyl carrier protein in the cytosol. Fatty-acyl-ACP hydrolase (EC 3.1.2.21), encoded by Avin_37780.
- H+ + Trans-Dec-2-enoyl-[acyl-carrier protein] + NADH => NAD+ + Decanoyl-ACP (n-C10:0ACP) in the cytosol. Enoyl-[acyl-carrier-protein] reductase (NADH) (n-C10:0) (EC 2.3.1.-), encoded by Avin_29690 or Avin_44040.
- H+ + Octanoyl-ACP (n-C8:0ACP) => Octanoate (protein bound) + Acyl carrier protein in the cytosol. Lipoyl(octanoyl) transferase, encoded by Avin_08450.
- H+ + Octanoate (protein bound) + NAD+ + 2 S-Adenosyl-L-methionine + [4Fe-4S] iron-sulfur cluster => 2 L-Methionine + 2 5'-Deoxyadenosine + 2 Fe2+ + Lipoate (protein bound) + [2Fe-2S] iron-sulfur cluster + NADH in the cytosol. Lipoate synthase, encoded by Avin_08460.
- S-Adenosyl-L-methionine + [2Fe-2S] iron-sulfur cluster + Dethiobiotin => H+ + L-Methionine + 5'-Deoxyadenosine + [2Fe-1S] desulfurated iron-sulfur cluster + Biotin in the cytosol. Biotin synthase, encoded by Avin_05980.
- IscS with bound sulfur + [2Fe-1S] desulfurated iron-sulfur cluster + IscU scaffold protein => 4 H+ + IscU with bound [2Fe-2S] cluster + IscS sulfur acceptor protein in the cytosol. ISC [2Fe-2S] regeneration, encoded by Avin_01620 or (Avin_40390 and Avin_01630) or Avin_40400.
- L-Cysteine + IscS sulfur acceptor protein => IscS with bound sulfur + L-Alanine in the cytosol. ISC Cysteine desulfuration, encoded by Avin_01630 or Avin_40400.
- Pyridoxal 5'-phosphate + L-Alanine => Pyridoxamine 5'-phosphate + Pyruvate in the cytosol. Alanine transaminase, encoded by Avin_15420 or Avin_23430.
- O2 + Pyridoxamine 5'-phosphate + H2O => Pyridoxal 5'-phosphate + Ammonium + Hydrogen peroxide in the cytosol. Pyridoxamine 5'-phosphate oxidase (EC 1.4.3.5), encoded by Avin_19500.
- Pyridoxal 5'-phosphate + D-Alanine => Pyridoxamine 5'-phosphate + Pyruvate in the cytosol. D-alanine transaminase, encoded by Avin_40970.
- L-Aspartate 4-semialdehyde + Pyruvate => H+ + 2 H2O + 2,3-Dihydrodipicolinate in the cytosol. Dihydrodipicolinate synthase, encoded by Avin_35340.
- H+ + NADPH + 2,3-Dihydrodipicolinate => NADP+ + 2,3,4,5-Tetrahydrodipicolinate in the cytosol. Dihydrodipicolinate reductase (NADPH) (EC 1.3.1.26), encoded by Avin_42950.
- H2O + 2,3,4,5-Tetrahydrodipicolinate + Succinyl-CoA => N-Succinyl-2-L-amino-6-oxoheptanedioate + CoA in the cytosol. Tetrahydrodipicolinate succinylase (EC 2.3.1.117), encoded by Avin_39090.
- 2-Oxoglutarate + N-Succinyl-LL-2,6-diaminoheptanedioate <=> L-Glutamate + N-Succinyl-2-L-amino-6-oxoheptanedioate in the cytosol. Succinyldiaminopimelate transaminase (EC 2.6.1.17), encoded by Avin_34500 or Avin_46670 or Avin_34500 or Avin_46670 or Avin_15820.
- 2-Oxo-3-hydroxy-4-phosphobutanoate + L-Glutamate <=> 2-Oxoglutarate + O-Phospho-4-hydroxy-L-threonine in the cytosol. O-Phospho-4-hydroxy-L-threonine:2-oxoglutarate aminotransferase (EC 2.6.1.52), encoded by Avin_15820.
- 2-Oxoglutarate + Putrescine => 4-Aminobutanal + L-Glutamate in the cytosol. Putrescine Transaminase (EC 2.6.1.29, 2.6.1.82), encoded by Avin_48850.
- NAD+ + 4-Aminobutanal + H2O => 2 H+ + 4-Aminobutanoate + NADH in the cytosol. Aminobutyraldehyde dehydrogenase (EC 1.2.1.-, 1.2.1.19, 1.2.1.3), encoded by Avin_18440.
- 2-Oxoglutarate + 4-Aminobutanoate => L-Glutamate + Succinic semialdehyde in the cytosol. 4-aminobutyrate transaminase (EC 2.6.1.19), encoded by Avin_46670 or Avin_46670.
- D-Glutamate <=> L-Glutamate in the cytosol. Glutamate racemase (EC 5.1.1.3), encoded by Avin_41440.
- L-Glutamate + 3-Phosphohydroxypyruvate => 2-Oxoglutarate + O-Phospho-L-serine in the cytosol. Phosphoserine transaminase (EC 2.6.1.52), encoded by Avin_15820.
- 2-Oxoglutarate + NAD+ + CoA => NADH + CO2 + Succinyl-CoA in the cytosol. 2-Oxogluterate dehydrogenase (EC 1.2.1.52, 1.2.4.2, 1.8.1.4), encoded by Avin_29760 and Avin_29750 and Avin_29770.
- L-Arginine + Succinyl-CoA => H+ + N2-Succinyl-L-arginine + CoA in the cytosol. Arginine succinyltransferase (EC 2.3.1.109), encoded by Avin_34480.
- L-Homoserine + Succinyl-CoA => O-Succinyl-L-homoserine + CoA in the cytosol. Homoserine O-succinyltransferase (EC 2.3.1.46), encoded by Avin_03040 or Avin_34140.
- L-Cysteine + O-Succinyl-L-homoserine => H+ + L-Cystathionine + Succinate in the cytosol. O-succinylhomoserine lyase (L-cysteine) (EC 2.5.1.48), encoded by Avin_43850.
- L-Cystathionine + H2O => Ammonium + Pyruvate + L-Homocysteine in the cytosol. Cystathionine b-lyase (EC 4.4.1.8), encoded by Avin_21510.
- 5-Methyltetrahydrofolate + L-Homocysteine => L-Methionine + 5,6,7,8-Tetrahydrofolate in the cytosol. Methionine synthase (EC 2.1.1.13), encoded by Avin_29240 or Avin_13980.
- L-Methionine + ATP + H2O => S-Adenosyl-L-methionine + Phosphate + Diphosphate in the cytosol. Methionine adenosyltransferase (EC 2.5.1.6), encoded by Avin_05530.
- H+ + S-Adenosyl-L-methionine => S-Adenosylmethioninamine + CO2 in the cytosol. Adenosylmethionine decarboxylase (EC 4.1.1.50), encoded by Avin_46080.
- S-Adenosylmethioninamine + Putrescine => H+ + 5-Methylthioadenosine + Spermidine in the cytosol. Spermidine synthase (EC 2.5.1.16), encoded by Avin_23820.
- 5-Methylthioadenosine + H2O <=> Ammonia + S-Methyl-5-thioinosine in the cytosol. Methylthioadenosine deaminase, encoded by Avin_15710.
- Phosphate + S-Methyl-5-thioinosine <=> Hypoxanthine + 5-Methylthio-5-deoxy-D-ribose 1-phosphate in the cytosol. S-methyl-5-thioinosine phosphorylase, encoded by Avin_14350.
- 5-Methylthio-5-deoxy-D-ribose 1-phosphate <=> 5-Methylthio-5-deoxy-D-ribulose 1-phosphate in the cytosol. 5-methylthioribose-1-phosphate isomerase (EC 5.3.1.23), encoded by Avin_15800.
- 5-Methylthio-5-deoxy-D-ribulose 1-phosphate => H2O + 2,3-diketo-5-methylthio-1-phosphopentane in the cytosol. 5-Methylthio-5-deoxy-D-ribulose 1-phosphate dehydratase (EC 4.2.1.109), encoded by Avin_23780.
- 2,3-diketo-5-methylthio-1-phosphopentane => 2-Hydroxy-3-keto-5-methylthiopentenyl-1-phosphate in the cytosol. 2;3-diketo-5-methylthiopentyl-1-phosphate enolase (EC 3.1.3.77, 5.3.2.5), encoded by Avin_23770.
- H2O + 2,3-diketo-5-methylthio-1-phosphopentane => Phosphate + 1,2-Dihydroxy-5-(methylthio)pent-1-en-3-one in the cytosol. Enolase-phosphatase E1 (EC 3.1.3.77), encoded by Avin_23800.
- O2 + 1,2-Dihydroxy-5-(methylthio)pent-1-en-3-one => 2 H+ + Formate + Carbon monoxide + 3-methylthiopropionate in the cytosol. Acireductone dioxygenase (EC 1.13.11.53), encoded by Avin_23790.
- ATP + Formate + N1-(5-Phospho-D-ribosyl)glycinamide => H+ + ADP + Phosphate + N2-Formyl-N1-(5-phospho-D-ribosyl)glycinamide in the cytosol. GAR transformylase-T (EC 2.1.2, 2.1.2.-), encoded by Avin_39610.
- 10-Formyltetrahydrofolate + N1-(5-Phospho-D-ribosyl)glycinamide <=> H+ + 5,6,7,8-Tetrahydrofolate + N2-Formyl-N1-(5-phospho-D-ribosyl)glycinamide in the cytosol. Phosphoribosylglycinamide formyltransferase (EC 2.1.2.2), encoded by Avin_36900.